[(1->2)-beta-D-mannosyl](n) (cpd43349) in ModelSEED biochemistry

Consumed in:
- Phosphate + [(1->2)-beta-D-mannosyl](n) <=> D-Mannose1-phosphate + [(1->2)-beta-D-mannosyl](n-1) (rxn52804)
- GDP-mannose + [(1->2)-beta-D-mannosyl](n) <=> GDP + H+ + [(1->2)-beta-D-mannosyl](n+1) (rxn55095)